Type: protein
Organism: Homo sapiens

Targets:
1. [this protein] down-regulates NfKb-p65/p50 (complex) (indirect). PMID 16543409
2. [this protein] down-regulates the activity of STAT3 (indirect). PMID 24600449
3. [this protein] down-regulates STAT3 (indirect). PMID 21628332
4. [this protein] up-regulates the quantity of Elongin E3-Cul-5 (complex) by binding. PMID 17138568
5. [this protein] down-regulates the activity of IL6ST by binding. PMID 19620279, PMID 23454976
6. [this protein] down-regulates IRS1 by binding. PMID 23115649
7. [this protein] down-regulates the activity of JAK1 by binding. PMID 23454976
8. [this protein] down-regulates the activity of JAK2 by binding. PMID 24600449
9. [this protein] down-regulates the activity of JAK3 by binding. PMID 21508344
10. [this protein] destabilizes SIGLEC7 by binding. PMID 17138568

Regulator: SOCS3
Identifier: O14543
Protein name: Suppressor of cytokine signaling 3